# Neurodevelopmental disorder with parkinsonism or other movement abnormalities
KEGG disease H03045
Category: Congenital malformation

Neurodevelopmental disorder with parkinsonism or other movement abnormalities (NEDPAM) is a novel autosomal recessive disorder caused by mutations in EPG5. The age-dependent phenotypic spectrum of this disease includes rapidly progressive adolescent-onset movement disorders, such as parkinsonism with dystonia and subsequent cognitive decline. EPG5 encodes the ectopic P-granules 5 autophagy protein, which plays a key role in autophagosome-lysosome fusion.

## Genes
  EPG5 (ectopic P-granules 5 autophagy tethering factor)

## Networks
  Lysosome biogenesis (nt06550)

## Classification
  Human diseases in ICD-11 classification > 20 Developmental anomalies > LD90  Conditions with disorders of intellectual development as a relevant clinical feature
  Pathway-based classification of diseases > Cellular process > nt06550  Lysosome biogenesis

## Cross-references
  ICD-11: LD90.Y
  OMIM: 621506

## References
  Dafsari HS et al. Mutations in the Key Autophagy Tethering Factor EPG5 Link Neurodevelopmental and Neurodegenerative Disorders Including Early-Onset Parkinsonism. Ann Neurol 98:932-950 (2025) doi:10.1002/ana.78013
  Sun QY et al. Biallelic Variants in EPG5 Gene Are Associated with Parkinson's Disease. Ann Neurol 98:369-385 (2025) doi:10.1002/ana.27242
